4,8-dioxa-3H-perfluorononanoic acid
Homo sapiens, Comparative Toxicogenomics Database, MeSH C000720090

4,8-dioxa-3H-perfluorononanoic acid results in increased expression of mRNA:
- CYP3A4, PLIN2, POR (PMID 38117326)

Effects on cell and tissue processes:
- 4,8-dioxa-3H-perfluorononanoic acid results in increased cellular metabolic process, in Liver, Cell Line, Tumor (PMID 38117326)
- 4,8-dioxa-3H-perfluorononanoic acid affects triglyceride metabolic process, in Liver, Cell Line, Tumor (PMID 38117326)
- [4,8-dioxa-3H-perfluorononanoic acid affects triglyceride metabolic process] which results in increased abundance of Triglycerides, in Liver, Cell Line, Tumor (PMID 38117326)
